Organism: Homo sapiens
Cofactors: Pyridoxal 5'-phosphate
EC: 2.6.1.51; 2.6.1.44
Copies in the complex: 2

## Reactions catalysed
L-Alanine + Glyoxylic acid <=> Glycine + Pyruvic acid
Pyruvic acid + L-Serine <=> Hydroxypyruvic acid + L-Alanine
Glycine + Pyruvic acid <=> L-Alanine + Glyoxylic acid

Enzyme or complex: Serine--pyruvate aminotransferase (AGXT, UniProt P21549)